(S)-3'-Hydroxycoclaurine (cpd03929) in ModelSEED biochemistry

formula C17H19NO4, charge 0, mass 301.0

Formed in:
- S-Adenosyl-L-methionine + (S)-Norlaudanosoline <=> S-Adenosyl-homocysteine + 2 H+ + (S)-3'-Hydroxycoclaurine (rxn14304)
Consumed in:
- S-Adenosyl-L-methionine + (S)-3'-Hydroxycoclaurine <=> S-Adenosyl-homocysteine + (S)-Norreticuline (rxn03527, EC 2.1.1.116)